Organism: Homo sapiens
Source: CollecTRI2
Regulator class: DNA-binding transcription factor
Content: signed links from curated resources and from text mining of abstracts (ExTRI2); counts in brackets are statements of an increase or a decrease

Activated targets (4):
- IFNG (interferon gamma): ExTRI2; PMID 24466345
- DNAH5 (dynein axonemal heavy chain 5): ExTRI2; PMID 17884984
- RFX3 (regulatory factor X3): ExTRI2; PMID 17884984
- NPHP3 (nephrocystin 3): ExTRI2; PMID 17884984

Targets with no sign in the literature, given a positive sign by the database's default rules (2):
- FOXJ1 (forkhead box J1): ExTRI2; PMID 17884984, 22357932
- ALG3 (ALG3 alpha-1,3- mannosyltransferase): ExTRI2; PMID 15231714

Regulator: NOTO (notochord homeobox)
